Organism: Homo sapiens
Source: Phospho.ELM

Substrates and sites (1):
- MYH9 (myosin heavy chain 9): T1800 LKVKLQEMEGTVKSKYKASIT; S1803 KLQEMEGTVKSKYKASITALE; S1808 EGTVKSKYKASITALEAKIAQ; PMID 18394644, 18675813

Kinase or kinase group: Chak1 (transient receptor potential cation channel subfamily M member 7)
